Caption: Tumor-mediated mechanisms, either intrinsic or acquired by primary or established metastatic tumors, allow for evasion of anti-VEGF pathway inhibition. These include: 1) tumoral upregulation of compensatory proangiogenic factors, 2) following initial tumor shrinkage, therapy-induced hypoxia mediates adaptation/evasion and tumor regrowth via rebound revascularization, vessel co-option, EMT, hypoxia, 3) Increased invasiveness, 4) Increased intravasive potential. Host-mediated mechanisms, either direct (in response to drug action) or indirect (in response to cues from the tumor), could include 5) BMDC mobilization, 6) microenvironment / stromal cell activation, 7) EC dysfunction/inflammation/ thrombosis, 8) Pericyte dysfunction. Steps 5-7 could similarly lead to upregulation of compensatory proangiogenic molecules. Taken together, antiangiogenic therapy may increase tumor extravasive ability (9) and facilitate/accelerate disease in microscopic tumors. Legend: (EC) endothelial cell, (BM) basement membrane, (BMDC) bone marrow-derived cell, compensatory proangiogenic molecules (CAMs), (TAFs) tumor-associated fibroblasts.*illustration note — we welcome suggestions for additional material and/or figure improvement to increase clarity. Ideally we would like to have the colors of the tumor and host-mediated color squares (or other suggested shape) fuse together.
Paper: Tumor and host-mediated pathways of resistance and disease progression in response to antiangiogenic therapy. John M.L. Ebos, et al. Clin Cancer Res. ;15(16):5020-5025. PMC2743513, F1
Pathway figure: Tumor and host-mediated pathways of resistance and disease progression in response to antiangiogenic therapy
